MNXR118060: RXN-13387.c

Reaction: H(+) (MNXM1) + NADPH (MNXM738702) + 2-oxo-2-[4,5,7,10-tetrahydroxy-3-(3-oxobutanoyl)anthracen-2-yl]acetyl-[PKS-acp] (MNXM97278) = NADP(+) (MNXM5) + (2S)-2-hydroxy-2-[4,5,7,10-tetrahydroxy-3-(3-oxobutanoyl)anthracen-2-yl]acetyl-[PKS-acp] (MNXM97358)
Mass and charge balanced.
Compounds:
- H(+) (MNXM1; mnx:PROTON), H, charge 1, SMILES [H+]
- NADPH (MNXM738702; chebi:57783), C21H26N7O17P3, charge -4, SMILES NC(=O)C1=CN([C@@H]2O[C@H](COP(=O)([O-])OP(=O)([O-])OC[C@H]3O[C@@H](N4C=NC5=C4N=CN=C5N)[C@H](OP(=O)([O-])[O-])[C@@H]3O)[C@@H](O)[C@H]2O)C=CC1
- 2-oxo-2-[4,5,7,10-tetrahydroxy-3-(3-oxobutanoyl)anthracen-2-yl]acetyl-[PKS-acp] (MNXM97278; metacycM:CPD-14357), C34H37N3O16PS*2, charge -1, SMILES [*]N[C@@H](COP(=O)([O-])OCC(C)(C)[C@@H](O)C(=O)NCCC(=O)NCCSC(=O)C(=O)C1=CC2=C(C(O)=C3C(O)=CC(O)=CC3=C2)C(O)=C1C(=O)CC(C)=O)C([*])=O
- NADP(+) (MNXM5; chebi:58349), C21H25N7O17P3, charge -3, SMILES NC(=O)C1=CC=C[N+]([C@@H]2O[C@H](COP(=O)([O-])OP(=O)([O-])OC[C@H]3O[C@@H](N4C=NC5=C4N=CN=C5N)[C@H](OP(=O)([O-])[O-])[C@@H]3O)[C@@H](O)[C@H]2O)=C1
- (2S)-2-hydroxy-2-[4,5,7,10-tetrahydroxy-3-(3-oxobutanoyl)anthracen-2-yl]acetyl-[PKS-acp] (MNXM97358; metacycM:CPD-14358), C34H39N3O16PS*2, charge -1, SMILES [*]N[C@@H](COP(=O)([O-])OCC(C)(C)[C@@H](O)C(=O)NCCC(=O)NCCSC(=O)[C@@H](O)C1=CC2=C(C(O)=C3C(O)=CC(O)=CC3=C2)C(O)=C1C(=O)CC(C)=O)C([*])=O
EC numbers: 1.1.1; 1.1.1.-

The same reaction in each source database:
- MetaCyc RXN-13387: (2S)-2-hydroxy-2-[4,5,7,10-tetrahydroxy-3-(3-oxobutanoyl)anthracen-2-yl]acetyl-[PKS-acp] + NADP+ <= 2-oxo-2-[4,5,7,10-tetrahydroxy-3-(3-oxobutanoyl)anthracen-2-yl]acetyl-[PKS-acp] + NADPH + H+
- ModelSEED rxn23636 (RXN-13387.c): NADP + CPD-14358 = NADPH + H+ + CPD-14357
